Organism: Plasmodium falciparum 3D7
Source: Malaria Parasite Metabolic Pathways (MPMP)

Proteins in the map:
- ActII: PF3D7_1412500 (actin II)
- CCP: PF3D7_0109100 (LCCL domain-containing protein); PF3D7_0903800 (LCCL domain-containing protein); PF3D7_1407000 (LCCL domain-containing protein); PF3D7_1451600 (LCCL domain-containing protein); PF3D7_1455800 (LCCL domain-containing protein); PF3D7_1475500 (LCCL domain-containing protein)
- PfaTubII: PF3D7_0422300 (alpha tubulin 2, transcript expression profile microgametocyte)
- Pfg27: PF3D7_1302100 (gamete antigen 27/25)
- Pfg377: PF3D7_1250100 (osmiophilic body protein g377)
- Pfmdv-1: PF3D7_1216500 (male development gene 1)
- Pfs16: PF3D7_0406200 (parasitophorous vacuole membrane protein s16; sexual stage-specific protein s16)
- Pfs230: PF3D7_0209000 (6-cysteine protein p230)
- Pfs48/45: PF3D7_1346700 (6-cysteine protein transmission blocking target antigen precursor)

The pathway described above is: Gametocyte development

Category: Genetic Information Processing > Gametocytogenesis
